Dexamethasone (part 15 of 23)
Mus musculus, Comparative Toxicogenomics Database, MeSH D003907

- Dexamethasone inhibits the reaction [Puromycin Aminonucleoside results in increased expression of TRP53 protein] (PMID 15987750)
- protosappanin B inhibits the reaction [Dexamethasone results in increased expression of TRP53 protein] (PMID 39986363)
- Arsenic Trioxide promotes the reaction [Dexamethasone results in increased expression of TSC22D3 mRNA] (PMID 17081986)
- [benzyloxycarbonyl-isoleucyl-glutamyl-threonyl-aspartic acid fluoromethyl ketone co-treated with Dexamethasone] results in increased ubiquitination of TSC22D3 protein (PMID 20671745)
- benzyloxycarbonyl-isoleucyl-glutamyl-threonyl-aspartic acid fluoromethyl ketone inhibits the reaction [Dexamethasone promotes the reaction [TSC22D3 protein binds to UBE2I protein]] (PMID 20671745)
- benzyloxycarbonyl-isoleucyl-glutamyl-threonyl-aspartic acid fluoromethyl ketone inhibits the reaction [Dexamethasone results in increased sumoylation of TSC22D3 protein] (PMID 20671745)
- Dexamethasone promotes the reaction [TSC22D3 protein binds to UBE2I protein] (PMID 20671745)
- Estradiol inhibits the reaction [Dexamethasone results in increased expression of TSC22D3 protein] (PMID 23183181)
- Valproic Acid inhibits the reaction [Dexamethasone results in increased expression of TSC22D3 mRNA] (PMID 23946490)
- Dexamethasone inhibits the reaction [Lipopolysaccharides results in increased expression of TSLP mRNA] (PMID 35717073)
- Dexamethasone inhibits the reaction [Lipopolysaccharides results in increased expression of TSLP protein] (PMID 35717073)
- Dexamethasone inhibits the reaction [Lipopolysaccharides results in increased expression of UBA7 mRNA] (PMID 22185406)
- Dexamethasone inhibits the reaction [Lipopolysaccharides results in decreased expression of UBE2D2A mRNA] (PMID 22185406)
- [Dexamethasone co-treated with Ibuprofen] results in increased expression of UGT1A1 mRNA (PMID 29222744)
- Dexamethasone promotes the reaction [Pregnenolone Carbonitrile results in increased expression of UGT1A1 mRNA] (PMID 16155002)
- Dexamethasone promotes the reaction [Tetrachlorodibenzodioxin results in increased expression of UGT1A1 mRNA] (PMID 16155002)
- [Dexamethasone co-treated with Ibuprofen] results in increased expression of UGT1A6 mRNA (PMID 29222744)
- [Dexamethasone co-treated with Ibuprofen] results in increased expression of UGT1A7C mRNA (PMID 29222744)
- [Dexamethasone co-treated with Ibuprofen] results in increased expression of UGT2B34 mRNA (PMID 29222744)
- [Dexamethasone co-treated with Ibuprofen] results in increased expression of UGT2B35 mRNA (PMID 29222744)
- Dexamethasone inhibits the reaction [Lipopolysaccharides results in increased expression of USP9 mRNA] (PMID 22185406)
- Dexamethasone inhibits the reaction [Dextran Sulfate results in increased expression of VCAM1 mRNA] (PMID 25448682)
- Dexamethasone inhibits the reaction [lipopolysaccharide, Escherichia coli O111 B4 results in increased expression of VCAM1 protein] (PMID 25080890)
- Dexamethasone inhibits the reaction [Lipopolysaccharides results in increased expression of VCAM1 mRNA] (PMID 22185406)
- Dexamethasone promotes the reaction [1,25-dihydroxyvitamin D results in increased expression of VDR protein] (PMID 11751517)
- Folic Acid inhibits the reaction [Dexamethasone results in decreased expression of VEGFA mRNA] (PMID 25912570)
- Dexamethasone inhibits the reaction [[Ovalbumin co-treated with Particulate Matter] results in increased expression of VIM protein] (PMID 35335934)
- [Dexamethasone co-treated with Ascorbic Acid co-treated with beta-glycerophosphoric acid] affects the expression of WNT1 mRNA (PMID 28921615)
- [Dexamethasone co-treated with Ascorbic Acid co-treated with beta-glycerophosphoric acid] affects the expression of WNT1 protein (PMID 28921615)
- Diethylhexyl Phthalate affects the reaction [[Dexamethasone co-treated with Ascorbic Acid co-treated with beta-glycerophosphoric acid] affects the expression of WNT1 mRNA] (PMID 28921615)
- Diethylhexyl Phthalate affects the reaction [[Dexamethasone co-treated with Ascorbic Acid co-treated with beta-glycerophosphoric acid] affects the expression of WNT1 protein] (PMID 28921615)
- mono-(2-ethylhexyl)phthalate affects the reaction [[Dexamethasone co-treated with Ascorbic Acid co-treated with beta-glycerophosphoric acid] affects the expression of WNT1 mRNA] (PMID 28921615)
- mono-(2-ethylhexyl)phthalate affects the reaction [[Dexamethasone co-treated with Ascorbic Acid co-treated with beta-glycerophosphoric acid] affects the expression of WNT1 protein] (PMID 28921615)
- [Ascorbic Acid co-treated with beta-glycerophosphoric acid co-treated with Dexamethasone] results in increased expression of WNT11 mRNA (PMID 28189605)
- cadmium sulfate inhibits the reaction [[Ascorbic Acid co-treated with beta-glycerophosphoric acid co-treated with Dexamethasone] results in increased expression of WNT11 mRNA] (PMID 28189605)
- Dexamethasone inhibits the reaction [[Ovalbumin co-treated with aluminum sulfate] results in increased expression of XBP1 protein] (PMID 27660012)
- Dexamethasone inhibits the reaction [Lipopolysaccharides results in increased expression of ZFP36 mRNA] (PMID 15710351)
- Dexamethasone inhibits the reaction [Lipopolysaccharides results in increased expression of ZFP36 protein] (PMID 15710351)

Effects on cell and tissue processes:
- Dexamethasone results in increased activation of cysteine-type endopeptidase activity involved in apoptotic process, in Cerebral Cortex, Neural Stem Cells, Cells, Cultured (PMID 25841707)
- [licarin A affects the susceptibility to [INS protein co-treated with 1-Methyl-3-isobutylxanthine co-treated with Dexamethasone]] which results in increased activation of protein kinase A activity, in Mesenchymal Stem Cells, Cell Line, Tumor (PMID 29288687)
- [N-(2-(4-bromocinnamylamino)ethyl)-5-isoquinolinesulfonamide affects the susceptibility to [INS protein co-treated with 1-Methyl-3-isobutylxanthine co-treated with Dexamethasone]] which results in decreased activation of protein kinase A activity, in Mesenchymal Stem Cells, Cell Line, Tumor (PMID 29288687)
- N-(2-(4-bromocinnamylamino)ethyl)-5-isoquinolinesulfonamide inhibits the reaction [[licarin A affects the susceptibility to [INS protein co-treated with 1-Methyl-3-isobutylxanthine co-treated with Dexamethasone]] which results in increased activation of protein kinase A activity], in Mesenchymal Stem Cells, Cell Line, Tumor (PMID 29288687)
- boric acid inhibits the reaction [[Dexamethasone co-treated with 1-Methyl-3-isobutylxanthine co-treated with INS protein] results in increased activation of protein kinase B activity], in 3T3-L1 Cells (PMID 28285642)
- [Dexamethasone co-treated with 1-Methyl-3-isobutylxanthine co-treated with INS protein] results in increased activation of protein kinase B activity, in 3T3-L1 Cells (PMID 28285642)
- Dexamethasone inhibits the reaction [Lipopolysaccharides results in increased activation of protein kinase B activity], in Lung (PMID 35616142)
- sodium pentaborate inhibits the reaction [[Dexamethasone co-treated with 1-Methyl-3-isobutylxanthine co-treated with INS protein] results in increased activation of protein kinase B activity], in 3T3-L1 Cells (PMID 28285642)
- Dexamethasone inhibits the reaction [Cyclophosphamide results in increased acute inflammatory response], in Urinary Bladder (PMID 22099998)
- 1-Methyl-3-isobutylxanthine promotes the reaction [[Dexamethasone co-treated with INS1 protein] results in increased adipose tissue development], in 3T3-L1 Cells (PMID 9543393)
- bisphenol A diglycidyl ether inhibits the reaction [Dexamethasone results in increased adipose tissue development], in Bone Marrow (PMID 31709877)
- [BMP7 protein co-treated with INS1 protein co-treated with Triiodothyronine co-treated with 1-Methyl-3-isobutylxanthine co-treated with Dexamethasone co-treated with Indomethacin] results in increased adipose tissue development, in Mesenchymal Stem Cells, Cell Line (PMID 33091441)
- [Dexamethasone co-treated with 1-Methyl-3-isobutylxanthine co-treated with INS1] results in increased adipose tissue development, in 3T3-L1 Cells (PMID 10496339)
- [Dexamethasone co-treated with INS1 protein] results in increased adipose tissue development, in 3T3-L1 Cells (PMID 9543393)
- [Dexamethasone co-treated with INS1 protein] results in increased adipose tissue development, in Fibroblasts, Cell Line (PMID 9543393)
- [[Dexamethasone co-treated with INS1 protein] results in increased adipose tissue development] which results in increased expression of NR1D1 mRNA, in Fibroblasts, Cell Line (PMID 9543393)
- Dexamethasone results in increased adipose tissue development, in Bone Marrow (PMID 31709877)
- [INS1 protein co-treated with Dexamethasone co-treated with 1-Methyl-3-isobutylxanthine] results in increased adipose tissue development, in 3T3-L1 Cells (PMID 11101056)
- Ritonavir promotes the reaction [[INS1 protein co-treated with Dexamethasone co-treated with 1-Methyl-3-isobutylxanthine] results in increased adipose tissue development], in 3T3-L1 Cells (PMID 11101056)
- Simvastatin inhibits the reaction [[Dexamethasone co-treated with 1-Methyl-3-isobutylxanthine co-treated with INS1] results in increased adipose tissue development], in 3T3-L1 Cells (PMID 10496339)
- TGFB1 inhibits the reaction [[Dexamethasone co-treated with INS1 protein] results in increased adipose tissue development], in 3T3-L1 Cells (PMID 9543393)
- TGFB1 inhibits the reaction [[Dexamethasone co-treated with INS1 protein] results in increased adipose tissue development], in Fibroblasts, Cell Line (PMID 9543393)
- TNF inhibits the reaction [[Dexamethasone co-treated with INS1 protein] results in increased adipose tissue development], in 3T3-L1 Cells (PMID 9543393)
- TNF inhibits the reaction [[Dexamethasone co-treated with INS1 protein] results in increased adipose tissue development], in Fibroblasts, Cell Line (PMID 9543393)
- Wortmannin inhibits the reaction [[Dexamethasone co-treated with 1-Methyl-3-isobutylxanthine co-treated with INS1] results in increased adipose tissue development], in 3T3-L1 Cells (PMID 10496339)
- [Ascorbic Acid co-treated with beta-glycerophosphoric acid co-treated with Dexamethasone co-treated with INS1 protein co-treated with Firemaster 550] results in decreased alkaline phosphatase activity, in Bone Marrow Cells, Cells, Cultured (PMID 25062436)
- [Ascorbic Acid co-treated with beta-glycerophosphoric acid co-treated with Dexamethasone co-treated with INS1 protein co-treated with triphenyl phosphate] results in decreased alkaline phosphatase activity, in Bone Marrow Cells, Cells, Cultured (PMID 25062436)
- [Ascorbic Acid co-treated with beta-glycerophosphoric acid co-treated with Dexamethasone co-treated with INS protein] results in increased alkaline phosphatase activity, in Bone Marrow, Stromal Cells, Cells, Cultured (PMID 32473317)
- [Dexamethasone co-treated with Ascorbic Acid co-treated with beta-glycerophosphoric acid] affects alkaline phosphatase activity, in Mesenchymal Stem Cells, Cells, Cultured (PMID 28921615)
- Dexamethasone inhibits the reaction [Dextran Sulfate results in increased alkaline phosphatase activity], in Colon (PMID 25448682)
- Dexamethasone results in decreased alkaline phosphatase activity, in Osteoblasts, Cell Line, Transformed (PMID 39986363)
- [Dexamethasone results in decreased osteoblast differentiation] which results in decreased alkaline phosphatase activity, in Osteoblasts, Cell Line, Transformed (PMID 39986363)
- Diethylhexyl Phthalate affects the reaction [[Dexamethasone co-treated with Ascorbic Acid co-treated with beta-glycerophosphoric acid] affects alkaline phosphatase activity], in Mesenchymal Stem Cells, Cells, Cultured (PMID 28921615)
- [[EGF protein co-treated with Oncostatin M co-treated with Dexamethasone co-treated with Niacinamide co-treated with Ascorbic Acid] affects the reaction [[HGF protein co-treated with Dimethyl Sulfoxide co-treated with Butyric Acid] results in increased hepatocyte differentiation]] affects the reaction [Arsanilic Acid affects alkaline phosphatase activity], in Embryonic Stem Cells (PMID 23108452)
- [[EGF protein co-treated with Oncostatin M co-treated with Dexamethasone co-treated with Niacinamide co-treated with Ascorbic Acid] affects the reaction [[HGF protein co-treated with Dimethyl Sulfoxide co-treated with Butyric Acid] results in increased hepatocyte differentiation]] affects the reaction [Carbon Tetrachloride affects alkaline phosphatase activity], in Embryonic Stem Cells (PMID 23108452)
- [[EGF protein co-treated with Oncostatin M co-treated with Dexamethasone co-treated with Niacinamide co-treated with Ascorbic Acid] affects the reaction [[HGF protein co-treated with Dimethyl Sulfoxide co-treated with Butyric Acid] results in increased hepatocyte differentiation]] affects the reaction [Fluorouracil affects alkaline phosphatase activity], in Embryonic Stem Cells (PMID 23108452)
- mono-(2-ethylhexyl)phthalate affects the reaction [[Dexamethasone co-treated with Ascorbic Acid co-treated with beta-glycerophosphoric acid] affects alkaline phosphatase activity], in Mesenchymal Stem Cells, Cells, Cultured (PMID 28921615)
- Pioglitazone inhibits the reaction [[Ascorbic Acid co-treated with beta-glycerophosphoric acid co-treated with Dexamethasone co-treated with INS protein] results in increased alkaline phosphatase activity], in Bone Marrow, Stromal Cells, Cells, Cultured (PMID 32473317)
- protosappanin B inhibits the reaction [Dexamethasone results in decreased alkaline phosphatase activity], in Osteoblasts, Cell Line, Transformed (PMID 39986363)
- protosappanin B inhibits the reaction [[Dexamethasone results in decreased osteoblast differentiation] which results in decreased alkaline phosphatase activity], in Osteoblasts, Cell Line, Transformed (PMID 39986363)
- Rosiglitazone inhibits the reaction [[Ascorbic Acid co-treated with beta-glycerophosphoric acid co-treated with Dexamethasone co-treated with INS protein] results in increased alkaline phosphatase activity], in Bone Marrow, Stromal Cells, Cells, Cultured (PMID 32473317)
- T 0070907 affects the reaction [Diethylhexyl Phthalate affects the reaction [[Dexamethasone co-treated with Ascorbic Acid co-treated with beta-glycerophosphoric acid] affects alkaline phosphatase activity]], in Mesenchymal Stem Cells, Cells, Cultured (PMID 28921615)
- T 0070907 affects the reaction [mono-(2-ethylhexyl)phthalate affects the reaction [[Dexamethasone co-treated with Ascorbic Acid co-treated with beta-glycerophosphoric acid] affects alkaline phosphatase activity]], in Mesenchymal Stem Cells, Cells, Cultured (PMID 28921615)
- tributyltin inhibits the reaction [[Ascorbic Acid co-treated with beta-glycerophosphoric acid co-treated with Dexamethasone co-treated with INS protein] results in increased alkaline phosphatase activity], in Bone Marrow, Stromal Cells, Cells, Cultured (PMID 32473317)
- XAV939 inhibits the reaction [[Dexamethasone results in decreased osteoblast differentiation] which results in decreased alkaline phosphatase activity], in Osteoblasts, Cell Line, Transformed (PMID 39986363)
- Dexamethasone inhibits the reaction [[IL10 protein co-treated with Lipopolysaccharides] results in increased amylase activity], in Serum (PMID 37177863)
- Dexamethasone inhibits the reaction [Lipopolysaccharides results in increased amylase activity], in Serum (PMID 37177863)
- Dexamethasone results in increased androgen metabolic process, in Liver (PMID 19903449)
- [Dexamethasone results in increased androgen metabolic process] which results in increased hydroxylation of Testosterone, in Liver (PMID 19903449)
- Dexamethasone results in decreased angiogenesis involved in wound healing, in Cornea (PMID 17295090)
- Dexamethasone results in increased apoptotic DNA fragmentation, in Lymphoid Tissue, Cell Line, Tumor (PMID 7728769)
- Dexamethasone results in increased apoptotic DNA fragmentation, in Thymus Gland, Cell Line, Tumor (PMID 1641906)
- Dexamethasone results in increased apoptotic DNA fragmentation, in Thymus Gland, Cells, Cultured (PMID 7831194)
- Dexamethasone results in increased apoptotic DNA fragmentation, in Lymph Nodes, T-Lymphocytes, Cells, Cultured (PMID 7831194)
- Dexamethasone results in increased apoptotic DNA fragmentation, in Spleen, T-Lymphocytes, Cells, Cultured (PMID 7831194, 8376790)
- Dexamethasone results in increased apoptotic DNA fragmentation, in Killer Cells, Natural, Cells, Cultured (PMID 8132215)
- Dexamethasone results in increased apoptotic DNA fragmentation, in T-Lymphocytes, Cytotoxic, Cells, Cultured (PMID 8132215)
- Dexamethasone results in increased apoptotic DNA fragmentation, in Thymus Gland, T-Lymphocytes, Cells, Cultured (PMID 8376790)
- Dexamethasone results in increased apoptotic DNA fragmentation, in Thymus Gland, Thymocytes, Cells, Cultured (PMID 17953376)
- Dexamethasone results in increased apoptotic DNA fragmentation, in Thymocytes, Cells, Cultured (PMID 7673702)
- Dexamethasone results in increased apoptotic DNA fragmentation, in Thymocytes (PMID 11399061, 9371682)
- Sirolimus promotes the reaction [Dexamethasone results in increased apoptotic DNA fragmentation], in Lymphoid Tissue, Cell Line, Tumor (PMID 7728769)
- Spermine inhibits the reaction [Dexamethasone results in increased apoptotic DNA fragmentation], in Thymocytes (PMID 11399061)
- Tacrolimus promotes the reaction [Dexamethasone results in increased apoptotic DNA fragmentation], in Thymocytes (PMID 9371682)
- 1-(5-Isoquinolinesulfonyl)-2-Methylpiperazine promotes the reaction [Dexamethasone results in increased apoptotic process], in Killer Cells, Natural, Cells, Cultured (PMID 8132215)
- 1-(5-Isoquinolinesulfonyl)-2-Methylpiperazine promotes the reaction [Dexamethasone results in increased apoptotic process], in T-Lymphocytes, Cytotoxic, Cells, Cultured (PMID 8132215)
- 2-(4-morpholinyl)-8-phenyl-4H-1-benzopyran-4-one promotes the reaction [Dexamethasone results in increased apoptotic process], in Osteoblasts, Cell Line (PMID 28940008)
- 6-hydroxy-2,5,7,8-tetramethylchroman-2-carboxylic acid inhibits the reaction [Dexamethasone results in increased apoptotic process], in Lymphocytes, Cell Line, Tumor (PMID 17180084)
- Ascorbic Acid inhibits the reaction [Dexamethasone results in increased apoptotic process], in Leydig Cells (PMID 30526067)
- BCL2 gene inhibits the reaction [Dexamethasone results in increased apoptotic process], in Lymphocytes, Cell Line, Tumor (PMID 17180084)
- BMP8A affects the reaction [Dexamethasone results in increased apoptotic process], in Osteoblasts, Cell Line (PMID 21277400)
- CDKN1A protein affects the reaction [Dexamethasone results in increased apoptotic process], in Osteoblasts, Cell Line (PMID 28940008)
- CTNNB1 mutant form inhibits the reaction [Dinoprostone inhibits the reaction [Dexamethasone results in increased apoptotic process]], in Osteocytes, Cell Line (PMID 20578217)
- Cycloheximide inhibits the reaction [Dexamethasone results in increased apoptotic process], in Hematopoietic Stem Cells (PMID 7969078)
- Cycloheximide inhibits the reaction [Dexamethasone results in increased apoptotic process], in Thymus Gland, Hematopoietic Stem Cells (PMID 21569845)
- Cycloheximide inhibits the reaction [Dexamethasone results in increased apoptotic process], in Thymus Gland, T-Lymphocytes, Cells, Cultured (PMID 8376790)
- Cycloheximide promotes the reaction [Dexamethasone results in increased apoptotic process], in Killer Cells, Natural, Cells, Cultured (PMID 8132215)
- Cycloheximide promotes the reaction [Dexamethasone results in increased apoptotic process], in T-Lymphocytes, Cytotoxic, Cells, Cultured (PMID 8132215)
- Cycloheximide promotes the reaction [Dexamethasone results in increased apoptotic process], in Spleen, T-Lymphocytes, Cells, Cultured (PMID 8376790)
- Dactinomycin inhibits the reaction [Dexamethasone results in increased apoptotic process], in Hematopoietic Stem Cells (PMID 7969078)
- Dactinomycin inhibits the reaction [Dexamethasone results in increased apoptotic process], in Thymus Gland, Hematopoietic Stem Cells (PMID 21569845)
- Dactinomycin promotes the reaction [Dexamethasone results in increased apoptotic process], in Killer Cells, Natural, Cells, Cultured (PMID 8132215)
- Dactinomycin promotes the reaction [Dexamethasone results in increased apoptotic process], in T-Lymphocytes, Cytotoxic, Cells, Cultured (PMID 8132215)
- [Dexamethasone co-treated with Doxorubicin] results in increased apoptotic process, in Hematopoietic Stem Cells (PMID 7969078)
- Dexamethasone inhibits the reaction [Bucladesine promotes the reaction [Cycloheximide results in increased apoptotic process]], in Myeloid Cells, Cell Line, Tumor (PMID 7517174)
- Dexamethasone inhibits the reaction [Dinoprostone results in increased apoptotic process], in Eosinophils (PMID 15491851)
- Dexamethasone inhibits the reaction [IL6 protein promotes the reaction [Cycloheximide results in increased apoptotic process]], in Myeloid Cells, Cell Line, Tumor (PMID 7517174)
- Dexamethasone inhibits the reaction [IL6 protein promotes the reaction [Doxorubicin results in increased apoptotic process]], in Myeloid Cells, Cell Line, Tumor (PMID 7517174)
- Dexamethasone inhibits the reaction [Puromycin Aminonucleoside results in increased apoptotic process], in Podocytes, Cell Line, Transformed (PMID 15987750)
- Dexamethasone inhibits the reaction [TNF protein results in increased apoptotic process], in Osteoblasts, Cell Line (PMID 10919278)
- [Dexamethasone promotes the reaction [1,25-dihydroxyvitamin D results in decreased activity of MAPK1 protein]] which results in increased apoptotic process, in Epithelial Cells, Cell Line, Tumor (PMID 11751517)
- [Dexamethasone promotes the reaction [1,25-dihydroxyvitamin D results in decreased activity of MAPK3 protein]] which results in increased apoptotic process, in Epithelial Cells, Cell Line, Tumor (PMID 11751517)
- Dexamethasone promotes the reaction [1,25-dihydroxyvitamin D results in increased apoptotic process], in Epithelial Cells, Cell Line, Tumor (PMID 11751517)
- Dexamethasone promotes the reaction [Genistein results in increased apoptotic process], in Testis, Leydig Cells, Cell Line (PMID 10572627)
- Dexamethasone promotes the reaction [Genistein results in increased apoptotic process], in Testis, Sertoli Cells, Cell Line (PMID 10572627)
- Dexamethasone promotes the reaction [Genistein results in increased apoptotic process], in Testis, Spermatogonia, Cell Line (PMID 10572627)
- Dexamethasone results in decreased apoptotic process, in Mast Cells, Tumor Cells, Cultured (PMID 7524498)
- Dexamethasone results in decreased apoptotic process, in Uterus, Epithelial Cells (PMID 8338788)
- Dexamethasone results in increased apoptotic process, in Hematopoietic Stem Cells (PMID 7969078)
- Dexamethasone results in increased apoptotic process, in Thymus Gland, Hematopoietic Stem Cells (PMID 21569845)
- Dexamethasone results in increased apoptotic process, in Fibroblasts, Cells, Cultured (PMID 7728769)
- Dexamethasone results in increased apoptotic process, in Lymphoid Tissue, Cell Line, Tumor (PMID 7728769)
- Dexamethasone results in increased apoptotic process, in T-Lymphocytes, Cell Line, Tumor (PMID 12513834, 14996839, 9016789)
- Dexamethasone results in increased apoptotic process, in Thymus Gland, T-Lymphocytes, Cell Line, Transformed (PMID 8660802)
- Dexamethasone results in increased apoptotic process, in Thymus Gland, Cell Line, Tumor (PMID 1641906)
- Dexamethasone results in increased apoptotic process, in Thymus Gland, Cells, Cultured (PMID 7831194)
- Dexamethasone results in increased apoptotic process, in Lymph Nodes, T-Lymphocytes, Cells, Cultured (PMID 7831194)
- Dexamethasone results in increased apoptotic process, in Spleen, T-Lymphocytes, Cells, Cultured (PMID 7831194, 8376790)
- Dexamethasone results in increased apoptotic process, in Killer Cells, Natural, Cells, Cultured (PMID 8132215)
- Dexamethasone results in increased apoptotic process, in T-Lymphocytes, Cytotoxic, Cells, Cultured (PMID 8132215)
- Dexamethasone results in increased apoptotic process, in Thymus Gland, T-Lymphocytes, Cells, Cultured (PMID 8376790)
- Dexamethasone results in increased apoptotic process, in Pulmonary Alveoli, Epithelial Cells (PMID 12589357)
- Dexamethasone results in increased apoptotic process, in Spleen, Lymphocytes, Cell Line (PMID 15330010)
- Dexamethasone results in increased apoptotic process, in Connective Tissue, Cell Line, Tumor (PMID 15990687)
- Dexamethasone results in increased apoptotic process, in Thymus Gland, Thymocytes (PMID 16944584)
- Dexamethasone results in increased apoptotic process, in Lymphocytes, Cell Line, Tumor (PMID 17180084)
- Dexamethasone results in increased apoptotic process, in Thymus Gland, Thymocytes, Cells, Cultured (PMID 17953376)
- Dexamethasone results in increased apoptotic process, in Testis, Leydig Cells, Cell Line (PMID 10572627)
- Dexamethasone results in increased apoptotic process, in Testis, Sertoli Cells, Cell Line (PMID 10572627)
- Dexamethasone results in increased apoptotic process, in Testis, Spermatogonia, Cell Line (PMID 10572627)
- Dexamethasone results in increased apoptotic process, in Osteoblasts, Cell Line (PMID 21277400, 28940008)
- Dexamethasone results in increased apoptotic process, in Lymphoid Tissue, Dendritic Cells (PMID 16330256)
- Dexamethasone results in increased apoptotic process, in Liver, Dendritic Cells (PMID 16330256)
- Dexamethasone results in increased apoptotic process, in Thymocytes, Cells, Cultured (PMID 7673702)
- Dexamethasone results in increased apoptotic process, in Thymocytes (PMID 11399061, 9070360, 9147362)
- Dexamethasone results in increased apoptotic process, in Osteocytes, Cell Line (PMID 20578217, 30878453)
- Dexamethasone results in increased apoptotic process, in Leydig Cells (PMID 30526067)
- Dexamethasone results in increased apoptotic process, in Osteoblasts, Cell Line, Transformed (PMID 39986363)
- Dichlororibofuranosylbenzimidazole inhibits the reaction [Dexamethasone results in increased apoptotic process], in Thymus Gland, Hematopoietic Stem Cells (PMID 21569845)
- Dinoprostone inhibits the reaction [Dexamethasone results in increased apoptotic process], in Osteocytes, Cell Line (PMID 20578217)
- IGF1 protein inhibits the reaction [Dexamethasone results in increased apoptotic process], in Osteoblasts, Cell Line (PMID 28940008)
- IL2 protein inhibits the reaction [Dexamethasone results in increased apoptotic process], in Thymus Gland, Cells, Cultured (PMID 7831194)
- IL2 protein inhibits the reaction [Dexamethasone results in increased apoptotic process], in Killer Cells, Natural, Cells, Cultured (PMID 8132215)
- IL2 protein inhibits the reaction [Dexamethasone results in increased apoptotic process], in T-Lymphocytes, Cytotoxic, Cells, Cultured (PMID 8132215)
- IL4 protein inhibits the reaction [Dexamethasone results in increased apoptotic process], in Thymus Gland, Cells, Cultured (PMID 7831194)
- IL4 protein inhibits the reaction [Dexamethasone results in increased apoptotic process], in Killer Cells, Natural, Cells, Cultured (PMID 8132215)
- IL4 protein inhibits the reaction [Dexamethasone results in increased apoptotic process], in T-Lymphocytes, Cytotoxic, Cells, Cultured (PMID 8132215)
- [IL4 protein results in increased expression of JUN mRNA] inhibits the reaction [Dexamethasone results in increased apoptotic process], in Thymus Gland, Cells, Cultured (PMID 7831194)
- Lithium Chloride inhibits the reaction [Dexamethasone results in increased apoptotic process], in Osteocytes, Cell Line (PMID 20578217)
- Mifepristone inhibits the reaction [Dexamethasone results in increased apoptotic process], in Thymus Gland, T-Lymphocytes, Cell Line, Transformed (PMID 8660802)
- naringin inhibits the reaction [Dexamethasone results in increased apoptotic process], in Osteocytes, Cell Line (PMID 30878453)
- oltipraz affects the reaction [CDKN1A protein affects the reaction [Dexamethasone results in increased apoptotic process]], in Osteoblasts, Cell Line (PMID 28940008)
- protosappanin B inhibits the reaction [Dexamethasone results in increased apoptotic process], in Osteoblasts, Cell Line, Transformed (PMID 39986363)
- PTMA protein inhibits the reaction [Dexamethasone results in increased apoptotic process], in Thymocytes (PMID 9147362)
- Puromycin inhibits the reaction [Dexamethasone results in increased apoptotic process], in Thymus Gland, Hematopoietic Stem Cells (PMID 21569845)
- Sirolimus promotes the reaction [Dexamethasone results in increased apoptotic process], in T-Lymphocytes, Cell Line, Tumor (PMID 9016789)
- SOD1 protein inhibits the reaction [Dexamethasone results in increased apoptotic process], in Lymphocytes, Cell Line, Tumor (PMID 17180084)
- Sodium Selenite inhibits the reaction [Dexamethasone results in increased apoptotic process], in Lymphocytes, Cell Line, Tumor (PMID 17180084)
- Tacrolimus inhibits the reaction [Sirolimus promotes the reaction [Dexamethasone results in increased apoptotic process]], in T-Lymphocytes, Cell Line, Tumor (PMID 9016789)
- Dexamethasone results in decreased articular cartilage development, in Knee, Cartilage, Articular (PMID 29329878)
